3'-N-debenzoyltaxol N-benzoyltransferase
KEGG ortholog K27850
Symbol: DBTNBT
EC: 2.3.1.321

Reactions catalysed:
3'-N-Debenzoyltaxol + Benzoyl-CoA <=> Paclitaxel + CoA (R08171)

Pathways:
Diterpenoid biosynthesis (map00904)
Metabolic pathways (map01100)
Biosynthesis of secondary metabolites (map01110)

Functional classification:
Enzymes > 2. Transferases > 2.3  Acyltransferases > 2.3.1  Transferring groups other than aminoacyl groups > 2.3.1.321  3'-N-debenzoyltaxol N-benzoyltransferase

References:
Walker K et al. The final acylation step in taxol biosynthesis: cloning of the taxoid C13-side-chain N-benzoyltransferase from Taxus. Proc Natl Acad Sci U S A 99:9166-71 (2002) doi:10.1073/pnas.082115799
Zhang Y et al. Synthetic biology identifies the minimal gene set required for paclitaxel biosynthesis in a plant chassis. Mol Plant 16:1951-1961 (2023) doi:10.1016/j.molp.2023.10.016
